Bupleuran 2IIc
Mus musculus, Comparative Toxicogenomics Database, MeSH C073829

Bupleuran 2IIc results in increased expression of protein:
- Ccna2, Ccnb1, Ccnd2 (PMID 14556967)

Bupleuran 2IIc results in increased phosphorylation of protein:
- Rb1 (PMID 14556967)
